MNXR195807: reaction in the MetaNetX namespace

Reaction: Iridotrial (MNXM1371972) = cis-trans-Iridodial (MNXM735329)
Not balanced or not checked.
Compounds:
- Iridotrial (MNXM1371972; chebi:5968), C10H14O3, charge 0, SMILES C[C@H]1CC[C@H](/C(C=O)=C/O)[C@@H]1C=O
- cis-trans-Iridodial (MNXM735329; chebi:182940), C10H16O2, charge 0, SMILES C[C@H](C=O)[C@H]1CC[C@H](C)[C@H]1C=O

The same reaction in each source database:
- KEGG R05089: Iridodial <=> Iridotrial
